Possible Homo sapiens genes, matched automatically to the figure's text: PGF, VEGFD, PDGFRA, VEGFA, PDGFC, PDGFD, VEGFC, PDGFRB, PDGFB, VEGFB, FLT1, KDR, KIT, PDGFA, FLT4

Caption: Schematic view of the VEGFvascular endothelial growth factor pathway and the sites of action of its inhibitors. VEGFvascular endothelial growth factor is a key factor in angiogenesis and regulates vascular proliferation and permeability. Bevacizumab is a monoclonal antibody against VEGFvascular endothelial growth factor and inhibits the VEGFvascular endothelial growth factor pathway by binding to circulating VEGFvascular endothelial growth factor. Other VEGFvascular endothelial growth factor inhibitors, such as sunitinib, sorafenib, and pazopanib, inhibit the intracellular tyrosine kinase domain of the VEGFvascular endothelial growth factor receptor (VEGFR); they also act on other transmembranous receptors, including platelet-derived growth factor (PDGF) receptor and C-Kit. VEGFvascular endothelial growth factor inhibition by these agents leads to bleeding due to the decreased renewal capacity of endothelial cells, or to thrombosis due to tissue factor activation secondary to exposure to subendothelial collagen (62,63.)
Paper: Thoracic Complications of Precision Cancer Therapies: A Practical Guide for Radiologists in the New Era of Cancer Care. Mizuki Nishino, et al. Radiographics.  September-October 2017;37(5):1371-1387. PMC5621730, Figure 17
Pathway figure: Schematic view of the VEGFvascular endothelial growth factor pathway and the sites of action of its inhibitors
